(11Z,14Z,17Z,20Z)-hexacosatetraenoyl-CoA (cpd40411) in ModelSEED biochemistry

formula C47H74N7O17P3S, charge -4; SMILES CCCCC/C=C\C/C=C\C/C=C\C/C=C\CCCCCCCCCC(=O)SCCNC(=O)CCNC(=O)[C@H](O)C(C)(C)COP(=O)([O-])OP(=O)([O-])OC[C@H]1O[C@@H](n2cnc3c(N)ncnc32)[C@H](O)[C@@H]1OP(=O)([O-])[O-]; InChIKey CXUKHIHKLFZEFF-UGUUHRENSA-J

Synonyms: (11Z,14Z,17Z,20Z)-hexacosa-9,12,15,18-tetraenoyl-CoA; (11Z,14Z,17Z,20Z)-hexacosatetraenoyl-coenzyme A(4-); 3'-phosphonatoadenosine 5'-{3-[(3R)-4-({3-[(2-{[(11Z,14Z,17Z,20Z)-hexacosa-11,14,17,20-tetraenoyl]sulfanyl}ethyl)amino]-3-hydroxy-3-oxopropyl}amino)-2,2-dimethyl-4-oxobutyl] diphosphate}; C26:4(omega-6)-CoA(4-)

MetaCyc CPD-22051; ChEBI 74282

Formed in:
- NADPH + H+ + (2E,11Z,14Z,17Z,20Z)-hexacosapentaenoyl-CoA => NADP + (11Z,14Z,17Z,20Z)-hexacosatetraenoyl-CoA (rxn50967)
Consumed in:
- H+ + Malonyl-CoA + (11Z,14Z,17Z,20Z)-hexacosatetraenoyl-CoA <=> CoA + CO2 + (13Z,16Z,19Z,22Z)-3-oxooctacosatetraenoyl-CoA (rxn50568)